Reactions and enzymes of one metabolic pathway
1. (R)-S-lactoylglutathione = glutathione + 2-oxopropanal
   enzyme: lactoylglutathione lyase (EC 4.4.1.5) [Homo sapiens GLO1; Mus musculus Glo1; Saccharomyces cerevisiae S288C GLO1; Escherichia coli K-12 gloA; Arabidopsis thaliana DJ1D, GLX1, At1g67280, At1g08110]
   note: natural substrates
   ids: KEGG R02530; MetaCyc GLYOXI-RXN; SABIO-RK 177; BRENDA BR6441
2. S-D-lactoylglutathione + H2O = glutathione + D-lactate
   enzyme: S-formylglutathione hydrolase (EC 3.1.2.12) [Homo sapiens ESD; Mus musculus Esd; Saccharomyces cerevisiae S288C YJL068C; Escherichia coli K-12 frmB, yeiG; Arabidopsis thaliana SFGH]; hydroxyacylglutathione hydrolase (EC 3.1.2.6) [Homo sapiens HAGH; Mus musculus Hagh; Saccharomyces cerevisiae S288C GLO2, GLO4; Escherichia coli K-12 gloC, gloB; Arabidopsis thaliana GLX2-2, GLX2-4, GLX2-1, At2g31350]; glutathione thiolesterase (EC 3.1.2.7)
   note: natural substrates
   ids: KEGG R01736; MetaCyc GLYOXII-RXN; SABIO-RK 10510,283,9752; BRENDA BS364477,BS382777,BS64591
3. electron-transfer quinone + (R)-lactate = electron-transfer quinol + pyruvate
   enzyme: D-lactate dehydrogenase (quinone) (EC 1.1.5.12) [Escherichia coli K-12 dld]
   note: natural substrates
   ids: MetaCyc RXN-20917
Gene names in square brackets are Swiss-Prot proteins with that EC number.

Pathway: methylglyoxal degradation I (MetaCyc pathway; reactions matched in BKMS-react)